NAGLU: pathway-derived functional interactions
Reactome functional interaction network. Organism: Homo sapiens.

- NAGLU is acted on by [expression control] FOXA1.